EC 2.7.1.137: phosphatidylinositol 3-kinase (BRENDA) (part 3 of 10)
Reaction: ATP + 1-phosphatidyl-1D-myo-inositol = ADP + 1-phosphatidyl-1D-myo-inositol 3-phosphate
Inhibitors (-) in Homo sapiens: NVP-BEZ235 (the dual phosphatidylinositol 3-kinase/mammalian target of rapamycin catalytic inhibitor, interferes with tumor growth likely by affecting tumor cells and their vasculature system) [Schnell 2008]; LY294002 (simultaneous inhibition of the mitogen-activated protein kinase kinase and phosphatidylinositol 3-kinase pathways enhances sensitivity to paclitaxel in ovarian carcinoma) [Kawaguchi 2007]; Wortmannin (inhibition of the phosphatidylinositol 3-kinase/Akt pathway improves response of long-term estrogen-deprived breast cancer xenografts to antiestrogens) [Sabnis 2007]; LY294002 (the inhibitor markedly suppresses phosphorylation of Akt and accelerates TRAIL-mediated apoptosis in oral squamous cell carcinoma cell) [Uchida 2007]; Wortmannin (the inhibitor markedly suppresses phosphorylation of Akt and accelerates TRAIL-mediated apoptosis in oral squamous cell carcinoma cell) [Uchida 2007]; LY294002 (inhibition of PI 3-K enhances the susceptibility of oral squamous cell carcinoma cells to anticancer drug-mediated apoptosis through regulation of expression and post-translational modification of both pro- and antiapoptotic proteins) [Iwase 2007]; Wortmannin (inhibition of PI 3-K enhances the susceptibility of oral squamous cell carcinoma cells to anticancer drug-mediated apoptosis through regulation of expression and post-translational modification of both pro- and antiapoptotic proteins) [Iwase 2007]; tea polyphenol (-)-epigallocatechin 3-gallate suppresses heregulin-beta1-induced fatty acid synthase expression in human breast cancer cells by inhibiting phosphatidylinositol 3-kinase/Akt and mitogen-activated protein kinase cascade signaling [Pan 2007]; PX-866 (potent inhibitor of cancer cell motility and growth in three-dimensional cultures) [Howes 2007]; NVP-BEZ235 (potency and selectivity for efficient P13K pathway blockade, potent in vivo antitumor activity) [Maira 2008]; LY294002 (the specific inhibitor of the phosphatidylinositol 3-kinase upregulates beta1,4-galactosyltransferase I and thus sensitizes SMMC-7721 human hepatocarcinoma cells to cycloheximide-induced apoptosis. PI3K inhibitors might have therapeutic potential when combined with cycloheximide in the treatment of hepatoma) [Shen 2007]; Wortmannin (the specific inhibitor of the phosphatidylinositol 3-kinase upregulates beta1,4-galactosyltransferase I and thus sensitizes SMMC-7721 human hepatocarcinoma cells to cycloheximide-induced apoptosis. PI3K inhibitors might have therapeutic potential when combined with cycloheximide in the treatment of hepatoma) [Shen 2007]
Inhibitors (-) in Homo sapiens: Ead125 [Xie 2008]; Ly-294002 [Xie 2008, Mitchell 2007]; LY294002 (i.e. [2-(4-morpholinyl)-8-phenyl-4H-1-benzopyran-4-one]) [Liu 2010]; naloxone [Liu 2010]; LY294002 (specific PI3K inhibitor, effects of LY294002 on Kv1.5 channels, wild-type and mutant, are independent of the effects on PI3K activity, overview) [Wu 2009]; LY294002 (acts synergistically with the leukotriene biosynthesis inhibitor MK591, overview) [Sarveswaran 2009]; MK591 does not inhibit PI3K [Sarveswaran 2009]; NVP-BEZ235 (a mTOR/phosphatidylinositol 3-kinase inhibitor. Effector lapatinib and the PI3K inhibitor NVP-BEZ235 collaborate to suppress the PI3K-AKT-mTOR axis driven by loss-offunction PTEN mutations, overview) [Eichhorn 2008]; small-molecule inhibitors of phosphatidylinositol 3-kinase/Akt signaling inhibit Wnt/beta-catenin pathway cross-talk and suppress medulloblastoma growth. The inhibitors affect beta-catenin signaling by inhibition of GSK-3beta activity, resulting in cytoplasmic retention of beta-catenin and reduced expression of its target genes cyclin D1 and c-Myc [Baryawno 2010]; LY294002 (a potent inhibitor of PI3-kinase, significantly inhibits phosphorylation of both p85 and ERK1/2 in vivo) [Montenegro 2009]; TGFbeta (significantly inhibits phosphorylation of both p85 and ERK1/2 in vivo. TGFbeta does not activate the ERK pathway but turns off the GM-CSF-induced ERK signal via inhibition of the PI3-kinase-Akt pathway in human leukemia cells, overview) [Montenegro 2009]; noggin [Kang 2010]; apocynin (specific PI3K inhibitor, restores vasorelaxation and hyperpolarization in response to an ATP-sensitive K+ channel opener levcromakalim) [Kinoshita 2008]; LY294002 (specific PI3K inhibitor, restores vasorelaxation and hyperpolarization in response to an ATP-sensitive K+ channel opener levcromakalim) [Kinoshita 2008]; Tiron (specific PI3K inhibitor, restores vasorelaxation and hyperpolarization in response to an ATP-sensitive K+ channel opener levcromakalim) [Kinoshita 2008]; (1E,4S,4aR,5R,6aS,7S)-5-(acetyloxy)-1-[[[3-(dimethylamino)-propyl](methyl)amino]methylene]-11-hydroxy-4-(methoxymethyl)-4a,6a-dimethyl-2,10-dioxo-1,2,4,4a,5,6,6a,7,8,9,9a,10-dodecahydroindeno[4,5-h]isochromen-7-yl-(1R,2R,4S)-4-[(2R)-2-[(3S,6R,7E,9R,10R,12R,14S,15E,17E,19E,21S,23S,26R,27R,34aS)-9,27-dihydroxy-10,21-dimethoxy-6,8,12,14,20,26-hexamethyl-1,5,11,28,29-pentaoxo-1,4,5,6,9,10,11,12,13,14,21,22,23,24,25,26,27,28,29,31,32,33,34,34a-tetracosahydro-3H-23,27-epoxypyrido[2,1-c][1,4]oxazacyclohentriacontin-3-yl]propyl]-2-methoxycyclohexyl octanedioate [Ayral-Kaloustian 2009]
Inhibitors (-) in Homo sapiens: (1Z,4S,4aR,6aS,9aR)-1-([[3-(dimethylamino)propyl](methyl)amino]methylidene)-5-ethoxy-7,11-dihydroxy-4-(methoxymethyl)-4a,6a-dimethyl-4a,5,6,6a,7,8,9,9a-octahydroindeno[4,5-h]isochromene-2,10(1H,4H)-dione [Ayral-Kaloustian 2009]; (3S,6R,7E,9R,10R,12R,14S,15E,17E,19E,21S,23S,26R,27R,34aS)-9,27-dihydroxy-3-[(2R)-1-[(1S,3R)-4-hydroxy-3-methoxycyclohexyl]propan-2-yl]-10,21-dimethoxy-6,8,12,14,20,26-hexamethyl-9,10,12,13,14,21,22,23,24,25,26,27,32,33,34,34a-hexadecahydro-3H-23,27-epoxypyrido[2,1-c][1,4]oxazacyclohentriacontine-1,5,11,28,29(4H,6H,31H)-pentone [Ayral-Kaloustian 2009]; 17-hydroxywortmannin [Ayral-Kaloustian 2009]; 2-(4-morpholinyl)-8-phenyl-4H-1-benzopyran-4-one (i.e. LY294002) [Ayral-Kaloustian 2009]; drug design and synthesis, 17-hydroxywortmannin analogues conjugated to rapamycin analogues via a prodrug linker , inhibitory potency, overview [Ayral-Kaloustian 2009]; PWT-458 (i.e. poly(oxy-1,2-ethanediyl)-, R-[2-[[2-[[(1S,6bR,9S,9aS,11R,11bR)-11-(acetyloxy)-1,6,6b,7,8,9,9a,10,11,11b-decahydro-1-(methoxymethyl)-9a,11b-dimethyl-3,6-dioxo-3Hfuro[4,3,2-de]indeno[4,5-h]-2-benzopyran-9-yl]oxy]-2-oxoethyl]thio]ethyl]-omega-methoxy) [Ayral-Kaloustian 2009]; PX-866 (i.e. acetic acid 4-diallylaminomethylene-6-hydroxy-1-alpha-methoxymethyl-10beta,13beta-dimethyl-3,7,17-trioxo-1,3,4,7,10,11beta,12,13,14alpha,15,16,17-dodecahydro-2-oxacyclopenta[a]phenanthren-11-yl ester) [Ayral-Kaloustian 2009]; Wortmannin (an irreversible inhibitor with pan-PI3K activity) [Ayral-Kaloustian 2009]; peptide N24 (a peptide inhibitor derived from p55PIK phosphatidylinositol 3-kinase, N24, regulatory subunit acts as inhibitor in cancer therapy, it blocks cell proliferation and induces cell cycle arrest in all cancer cell lines tested. Modeling of mechanisms of Rb-dependent and Rb-independent cell cycle arrest by N24 peptide, overview) [Hu 2008]; ZSTK474 (a phosphatidylinositol 3-kinase inhibitor, inhibited phosphorylation of Ser65, Thr70 and Thr37/46 in 4E-BP1 by PI3K. Identification of the ZSTK474-sensitive phosphoproteins in A-549 cells, overview) [Akashi 2009]; GΓΆ6976 (inhibitor directly targets phosphatidylinositol 3-kinase and confers profound inhibition of autophagic flux by inhibiting the formation of autophagosomes. It does not inhibit the cell survival promoting class I phosphoinositide 3-kinase-Akt signaling at the concentrations required for effective autophagy inhibition) [Zheng 2010]; KU55933 (inhibitor directly targets phosphatidylinositol 3-kinase and confers profound inhibition of autophagic flux by inhibiting the formation of autophagosomes. Inhibits wild-type activity in vitro almost as efficiently as LY294002. It does not inhibit the cell survival promoting class I phosphoinositide 3-kinase-Akt signaling at the concentrations required for effective autophagy inhibition) [Zheng 2010]
Inhibitors (-) in Homo sapiens: LY294002 (inhibits wild-type activity in vitro almost as efficiently as KU55933, but is required at much higher concentrations for efficient inhibition of autophagy) [Zheng 2010]; 3-Methyladenine treatment in full medium for a prolonged period of time leads to marked increases of the autophagic markers in cells. The increase of autophagic markers is the result of enhanced autophagic flux. The autophagy promotion activity is due to its differential temporal effects on class I and class III PI3K enzymes. 3-Methyladenine blocks class I PI3K persistently, whereas its suppressive effect on class III PI3K is transient. Treatment with 3-methyladenine in full medium significantly reduces the level of phosphatidylinositol 3-phosphate, the product of class III PI3K, at early time points, but almost completely blocks the product of phosphatidylinositol 3,4,5-trisphosphate up to 9 h [Wu 2010b]; Wortmannin treatment with wortmannin results in sustained reduction of phosphatidylinositol 3-phosphate and a transient effect on production of phosphatidylinositol 3,4,5-trisphosphate with recovery after 9 h [Wu 2010b]; GDC-0941 (enzyme PI3K-inhibition via GDC-0941 and PTEN-reconstitution into PTEN-null follicular thyroid carcinomas FTC-133s. GDC-0941 inhibits radiation-induced activation of Ataxia-telangiectasia mutated (ATM), ATM-and Rad3-related (ATR) and DNA-dependent protein kinase catalytic subunit (DNA-PKcs). Under anoxia, radiation-induced PI3K-related kinase activation is markedly inhibited by GDC-0941. Inhibition of ATM and DNA-protein kinase catalytic subunits is PI3K-dependent) [Burrows 2016]; the PI3K-related kinase proteins share significant sequence homology with PI3K, therefore drugs targeting PI3K may also inhibit PI3K-related kinase, PIKK, activity [Burrows 2016]; (8S)-2-[(3R)-3-methylmorpholin-4-yl]-9-(3-methyl-2-oxobutyl)-8-(trifluoromethyl)-6,7,8,9-tetrahydro-4H-pyrimido[1,2-a]pyrimidin-4-one [Backer 2016]; 3-Methyladenine [Backer 2016]; GDC-0941 [Backer 2016]; PI-103 [Backer 2016]; PIK-III [Backer 2016]; SAR405 [Backer 2016]; Vps34-IN-1 [Backer 2016]
IC50 in Homo sapiens: 0.0011 mM for LY294002 (IC50 is 0.0011 mM for the recombinant wild-type enzyme and for the recombinant mutant C838V/I848A) [Alaimo 2005]; 0.0026 mM for LY292223 (i.e. 2-morpholin-4-yl-chromen-4-one, IC50 is 0.0026 mM for the recombinant wild-type enzyme and 0.025 mM for the recombinant mutant C838V/I848A) [Alaimo 2005]; 0.0031 mM for 2-morpholin-4-yl-3-propylchromen-4-one (IC50 is 0.0031 mM for the recombinant wild-type enzyme and 0.068 mM for the recombinant mutant C838V/I848A) [Alaimo 2005]; 0.025 mM for 3-butyl-2-morpholin-4-yl-chromen-4-one (IC50 is 0.025 mM for the recombinant wild-type enzyme and 0.048 mM for the recombinant mutant C838V/I848A) [Alaimo 2005]; 0.028 mM for 3-ethyl-2-morpholin-4-yl-chromen-4-one (IC50 is 0.028 mM for the recombinant wild-type enzyme and 0.0044 mM for the recombinant mutant C838V/I848A) [Alaimo 2005]; 0.033 mM for 3-methyl-2-morpholin-4-yl-chromen-4-one (IC50 is 0.033 mM for the recombinant wild-type enzyme and 0.040 mM for the recombinant mutant C838V/I848A) [Alaimo 2005]; 0.051 mM for 3-isopropyl-2-morpholin-4-yl-chromen-4-one (IC50 is 0.051 mM for the recombinant wild-type enzyme and more than 0.2 mM for the recombinant mutant C838V/I848A) [Alaimo 2005]; 0.2 mM for 2-morpholin-4-yl-3-phenylchromen-4-one (weak inhibition, IC50 is above 0.2 mM for the recombinant wild-type enzyme and for the recombinant mutant C838V/I848A) [Alaimo 2005]; 0.2 mM for 3-benzyl-2-morpholin-4-yl-chromen-4-one (weak inhibition, IC50 is above 0.2 mM for the recombinant wild-type enzyme and for the recombinant mutant C838V/I848A) [Alaimo 2005]; 0.0000012 mM for SAR405 (pH and temperature not specified in the publication) [Backer 2016]; 0.000002 mM for (8S)-2-[(3R)-3-methylmorpholin-4-yl]-9-(3-methyl-2-oxobutyl)-8-(trifluoromethyl)-6,7,8,9-tetrahydro-4H-pyrimido[1,2-a]pyrimidin-4-one (pH and temperature not specified in the publication) [Backer 2016]; 0.000018 mM for PIK-III (pH and temperature not specified in the publication) [Backer 2016]; 0.000025 mM for Vps34-IN-1 (pH and temperature not specified in the publication) [Backer 2016]; 0.000036 mM for 3-Methyladenine (pH and temperature not specified in the publication) [Backer 2016]; 0.000488 mM for PI-103 (pH and temperature not specified in the publication) [Backer 2016]; 0.01 mM for GDC-0941 (above, pH and temperature not specified in the publication) [Backer 2016]
KM in Homo sapiens: 0.011 mM for phosphatidylinositol-4,5-bisphosphate (preferred free substrate) [Jones 2005]
Specific activity in Homo sapiens: optimization of substrate surface concentration in enzyme assays for each isozyme, overview [Meier 2004]; 0.0016 µmol/min/mg (purified recombinant isozyme gamma, at phosphatidylinositol-4,5-bisphosphate surface concentration of 10 mol%) [Meier 2004]; 0.0017 µmol/min/mg (purified recombinant isozyme beta, at phosphatidylinositol-4,5-bisphosphate surface concentration of 7.5 mol%) [Meier 2004]; 0.0028 µmol/min/mg (purified recombinant isozyme delta, at phosphatidylinositol-4,5-bisphosphate surface concentration of 2.5 mol%) [Meier 2004]; 0.0086 µmol/min/mg (purified recombinant isozyme alpha, at phosphatidylinositol-4,5-bisphosphate surface concentration of 10 mol%) [Meier 2004]
Function in Homo sapiens: physiological function (phosphatidylinositol 3-kinase and xanthine oxidase regulate nitric oxide and reactive oxygen species productions by apoptotic lymphocyte microparticles in endothelial cells. PI3K inhibition reduces the effects of microparticles on endothelial NO synthase, but not on caveolin-1, whereas it enhances the effects of microparticles on reactive oxygen species production. Microparticles stimulated ERK1/2 phosphorylation via a PI3K-depedent mechanism) [Mostefai 2008]; physiological function (involvement of PI 3-kinase in the Nrf2 pathway during muscle differentiation. Nrf2 is transcriptionally up-regulated and translocated to the nucleus during myogenesis, but does not affect the PI 3-kinase activity acting downstream of it, overview) [Ding 2008]; physiological function (role of PI3K/AKT signaling in expression of the MOR gene in CEM x 174 cells. Phosphatidylinositol 3-kinase pathway mediated up-regulation of the mu opioid receptor in lymphocytes, mechanisms, overview) [Liu 2010]; metabolism (the phosphatidylinositol 3'-kinase-Akt/protein kinase B axis is a pro-survival pathway which prevents apoptosis through defined anti-apoptotic mechanisms in a variety of cancer cells) [Sarveswaran 2009]; malfunction (the phosphatidylinositol 3-kinase/Akt signaling pathway is crucial to sustain the pathophysiology of medulloblastoma, a primitive neuroectodermal tumor and the most common malignant pediatric brain tumor. Small-molecule inhibitors of phosphatidylinositol 3-kinase/Akt signaling inhibit Wnt/beta-catenin pathway cross-talk and suppress medulloblastoma growth. The inhibitors affect beta-catenin signaling by inhibition of GSK-3beta activity, resulting in cytoplasmic retention of beta-catenin and reduced expression of its target genes cyclin D1 and c-Myc) [Baryawno 2010]; metabolism (the enzyme is part of the phosphatidylinositol 3-kinase/Akt signaling pathway) [Baryawno 2010]; malfunction (gene PIK3CA, encoding the catalytic subunit p110alpha of PI3K, is mutated in about 12% of all human cancers, as single point mutations of hot-spot mutation with exchange of three positions, overview) [Zhao 2010]; physiological function (the enzyme activates Akt signaling) [Zhao 2010]; malfunction (PI3K is part of the PI3K/Akt pathway, e.g. responsible for promoting motility and invasion of gastric cancer cells in epithelial-mesenchymal transition and metastasis, after activation and signaling by bone morphogenetic protein 2, BMP-2, with Snail induction, E-cadherin delocalization and down-regulation, and up-regulation of mesenchymal and invasiveness markers, overview) [Kang 2010]
Function in Homo sapiens: metabolism (PI3K is part of the PI3K/Akt pathway, e.g. responsible for promoting motility and invasion of gastric cancer cells in epithelial-mesenchymal transition and metastasis, after activation and signaling by bone morphogenetic protein 2, BMP-2, with Snail induction, E-cadherin delocalization and down-regulation, and up-regulation of mesenchymal and invasiveness markers, overview) [Kang 2010]; physiological function (Tiam1-mediated Rac1 activation and E-cadherin-mediated cell-cell adhesion are dependent on PI3K activity, regulation, overview. The signaling hierarchy leads from PI3K to Tiam1 to Rac to the actin cytoskeleton resulting in adherens junction formation. PI3K is involved in E-cadherin-dependent regulation of epithelial cell differentiation and polarity) [Rivard 2009]; metabolism (the enzyme is part of the phosphatidylinositol 3-kinase-Akt pathway, which plays a role in the adenosine 5'-triphosphate-sensitive K+ channel function, overview) [Kinoshita 2008]; malfunction (Co-treatment of NB4 cells with either LY294002 to inhibit PI3Ks or PD98059 in order to suppress MEK activity lead to significant reduction of CD11b surface expression during all-trans-retinoic acid, 9-cis-retinoic acid or retinoic acid receptor agonist Ro40-6055 dependent NB4 cells granulocyte differentiation) [Scholl 2008]; physiological function (involvement of PI3K in all-trans-retinoic acid or Ro40-6055, a retinoic acid receptor alpha specific agonist, dependent granulocyte differentiation of NB4 cells, overview) [Scholl 2008]; physiological function (PI3K-dependent phosphorylation of Akt1 activates it to phosphorylate p40phox and p40phox-p67phox complex, causing platelet-activating factor-mediated endosome formation required for the membrane translocation of p40phox and p67phox in neutrophils. Platelet-activating factor elicites an interaction between PI3K and p40phox and to a lesser extent between PI3K and phosphorylated p40phox, pathway overview) [McLaughlin 2008]; physiological function (protein kinase Syk associates with clathrin and mediates phosphatidylinositol 3-kinase activation during human rhinovirus internalization in leukocytes, PI3K activity is required for HRV internalization, regulation and signaling mechanism, overview) [Lau 2008]; hyperactivation of the PI3K/AKT/mTOR signaling pathway is common in cancer, and PI3K and mTOR act synergistically in promoting tumor growth, survival, and resistance to chemotherapy [Ayral-Kaloustian 2009]
Function in Homo sapiens: physiological function (the thiazolidinedione pioglitazone acutely stimulates adiponectin secretion from mouse and human adipocytes via activation of the phosphatidylinositol 3-kinase) [Pereira 2008]; metabolism (mammalian cells have at least two distinct class III PI3-kinase complexes, which may function in different membrane trafficking pathways) [Itakura 2008]; metabolism (a signaling network regulates interleukin-8 production in response to proteasome activation or inactivation also involving PI3K, detailed overview) [Fernandes 2009]; physiological function (PI3K activity is involved in interleukin-8 production in retinal pigment epithelial cells, independent of 3-phosphoinositide-dependent protein kinase 1, PDK1, and Akt) [Fernandes 2009]; physiological function (PI3K specifically interacts with retinoblastoma protein through the unique NH2 terminus of its regulatory subunit p55PIK, N24, which is critical for cell proliferation and cell cycle progression) [Hu 2008]; physiological function (Vps34 appears to be important in endocytosis and vesicular trafficking, and is also implicated in Toll-like receptor signalling) [Marwick 2010]; physiological function (NF-kappaB and phosphatidylinositol 3-kinase activity mediate the human cytomegalovirus, HCMV, induced atypical M1/M2 polarization of monocytes, overview. PI3K activity is involved in the upregulation of about 12% of M1-associated genes following infection with HCMV. And the enzyme is involved increased motility of HCMV-infected native cells by about 5.5fold compared to uninfected cells treated with mock-infected cell supernatants) [Chan 2009]; physiological function (epidermal growth factor and fibroblast growth factor inhibit insulin-like growth factor-I-stimulated tyrosine phosphorylation of insulin receptor substrate-1 and the subsequent insulin-like growth factor-I-induced phosphatidylinositol 3-kinase activity. These epidermal growth factor and fibroblast growth factor inhibitory effects are dependent on both phosphatidylinositol 3-kinase and protein kinase D1 signaling pathways. Specific inhibition of either phosphatidylinositol 3-kinase or protein kinase D1 totally impairs epidermal growth factor- or fibroblast growth factor-induced inhibition of insulin-like growth factor-I-stimulated insulin receptor substrate-1 tyrosine phosphorylation. The negative regulation of IRS-1 requires the coordinated action of phosphatidylinositol 3-kinase and protein kinase D1) [Karam 2012]
Function in Homo sapiens: malfunction (deletion of a key endosomal trafficking regulator, the class 3 phosphatidylinositol (PtdIns) 3-kinase vacuolar protein sorting 34 (Vps34), in podocytes results in aberrant endosomal membrane morphology and podocyte dysfunction. The vacuolation phenotype in cultured Vps34-deficient podocytes is caused by the absence of a substrate for the Vps34 downstream effector PtdIns 3-phosphate 5-kinase, which phosphorylates Vps34-generated PtdIns(3)P to produce PtdIns (3,5)P2) [Venkatareddy 2016]; malfunction (enzyme mutations are involved in bilateral perisylvian polymicrogyria (BPP), the most common form of regional polymicrogyria, that causes the congenital bilateral perisylvian syndrome, featuring oromotor dysfunction, cognitive impairment, and epilepsy. Constitutional and mosaic mutations in the PIK3R2 gene are associated with developmental brain disorders ranging from BPP with a normal head size to the MPPH syndrome. They occur primarily in the caucasian white genotype, phenotypes, overview) [Mirzaa 2015]; physiological function (enzyme PI3K can modify the PI3K-related kinases (PIKKs) in response to radiation. PIKKs interact with PI3K and contribute to radioresistance in thyroid-carcinomas) [Burrows 2016]; evolution (vacuolar protein sorting 34 (Vps34) is a member of the phosphoinositide 3-kinase (PI3K) family of lipid kinases. Vps34 and its functions are highly conserved from yeast to mammals. The domain organization of Vps34 and Vps15 are highly conserved between yeast and humans) [Backer 2016]; malfunction (consistent with a regulatory role for Ser90 phosphorylation, induction of autophagy by amino acid starvation is reduced in cells expressing S90A Beclin-1) [Backer 2016]; metabolism (regulation by accessory proteins for Vps34 Complex I and II, e.g. Beclin-1, mechanisms, overview. Members of Vps34 Complex I and II are regulated by a number of selective degradation systems. Regulation of Vps34 complexes by phosphorylation during starvation, overview) [Backer 2016]; the major domains of Vps34 are found in all PI3Ks, and include a C2 domain, a helical domain and a kinase domain. Vps15 contains an N-terminally myristoylated kinase-like domain, a helical domain containing a series of internal HEAT [huntingtin, elongation factor 3, the PR65/A subunit of protein phosphatase 2A and TOR (target of rapamycin)] repeats and a C-terminal WD40 domain that forms a beta-propeller structure. The kinase domain has an atypical ATP-binding site. Domain organization of mammalian Vps34, Vps15, Beclin-1, Atg14 and UVRAG, structures of Complex I and II, cryo-EM structure of human Vps34 Complex I, overview [Backer 2016]

References:
[Alaimo 2005] Alaimo, P.J.; Knight, Z.A.; Shokat, K.M. Targeting the gatekeeper residue in phosphoinositide 3-kinases (2005), Bioorg. Med. Chem., 13, 2825-2836.
[Jones 2005] Jones, D.R.; Paneda, C.; Villar, A.V.; Alonso, A.; Goni, F.M.; Butikofer, P.; Brodbeck, U.; Shepherd, P.R.; Varela-Nieto, I. Phosphorylation of glycosyl-phosphatidylinositol by phosphatidylinositol 3-kinase changes its properties as a substrate for phospholipases (2005), FEBS Lett., 579, 59-65.
[Meier 2004] Meier, T.I.; Cook, J.A.; Thomas, J.E.; Radding, J.A.; Horn, C.; Lingaraj, T.; Smith, M.C. Cloning, expression, purification, and characterization of the human Class Ia phosphoinositide 3-kinase isoforms (2004), Protein Expr. Purif., 35, 218-224.
[Schnell 2008] Schnell, C.R.; Stauffer, F.; Allegrini, P.R.; OReilly, T.; McSheehy, P.M.; Dartois, C.; Stumm, M.; Cozens, R.; Littlewood-Evans, A.; Garcia-Echeverria, C.; Maira, S.M. Effects of the dual phosphatidylinositol 3-kinase/mammalian target of rapamycin inhibitor NVP-BEZ235 on the tumor vasculature: implications for clinical imaging (2008), Cancer Res., 68, 6598-6607.
[Kawaguchi 2007] Kawaguchi, W.; Itamochi, H.; Kigawa, J.; Kanamori, Y.; Oishi, T.; Shimada, M.; Sato, S.; Shimogai, R.; Sato, S.; Terakawa, N. Simultaneous inhibition of the mitogen-activated protein kinase kinase and phosphatidylinositol 3-kinase pathways enhances sensitivity to paclitaxel in ovarian carcinoma (2007), Cancer Sci., 98, 2002-2008.
[Sabnis 2007] Sabnis, G.; Goloubeva, O.; Jelovac, D.; Schayowitz, A.; Brodie, A. Inhibition of the phosphatidylinositol 3-kinase/Akt pathway improves response of long-term estrogen-deprived breast cancer xenografts to antiestrogens (2007), Clin. Cancer Res., 13, 2751-2757.
[Uchida 2007] Uchida, M.; Iwase, M.; Takaoka, S.; Yoshiba, S.; Kondo, G.; Watanabe, H.; Ohashi, M.; Nagumo, M.; Shintani, S. Enhanced susceptibility to tumor necrosis factor-related apoptosis-inducing ligand-mediated apoptosis in oral squamous cell carcinoma cells treated with phosphatidylinositol 3-kinase inhibitors (2007), Int. J. Oncol., 30, 1163-1171.
[Iwase 2007] Iwase, M.; Yoshiba, S.; Uchid, M.; Takaoka, S.; Kurihara, Y.; Ito, D.; Hatori, M.; Shintani, S. Enhanced susceptibility to apoptosis of oral squamous cell carcinoma cells subjected to combined treatment with anticancer drugs and phosphatidylinositol 3-kinase inhibitors (2007), Int. J. Oncol., 31, 1141-1147.
[Pan 2007] Pan, M.H.; Lin, C.C.; Lin, J.K.; Chen, W.J. Tea polyphenol (-)-epigallocatechin 3-gallate suppresses heregulin-beta1-induced fatty acid synthase expression in human breast cancer cells by inhibiting phosphatidylinositol 3-kinase/Akt and mitogen-activated protein kinase cascade signaling (2007), J. Agric. Food Chem., 55, 5030-5037.
[Mostefai 2008] Mostefai, H.A.; Agouni, A.; Carusio, N.; Mastronardi, M.L.; Heymes, C.; Henrion, D.; Andriantsitohaina, R.; Martinez, M.C. Phosphatidylinositol 3-kinase and xanthine oxidase regulate nitric oxide and reactive oxygen species productions by apoptotic lymphocyte microparticles in endothelial cells (2008), J. Immunol., 180, 5028-5035.
[Howes 2007] Howes, A.L.; Chiang, G.G.; Lang, E.S.; Ho, C.B.; Powis, G.; Vuori, K.; Abraham, R.T. The phosphatidylinositol 3-kinase inhibitor, PX-866, is a potent inhibitor of cancer cell motility and growth in three-dimensional cultures (2007), Mol. Cancer Ther., 6, 2505-2514.
[Maira 2008] Maira, S.M.; Stauffer, F.; Brueggen, J.; Furet, P.; Schnell, C.; Fritsch, C.; Brachmann, S.; Chene, P.; De Pover, A.; Schoemaker, K.; Fabbro, D.; Gabriel, D.; Simonen, M.; Murphy, L.; Finan, P.; Sellers, W.; Garcia-Echeverria, C. Identification and characterization of NVP-BEZ235, a new orally available dual phosphatidylinositol 3-kinase/mammalian target of rapamycin inhibitor with potent in vivo antitumor activity (2008), Mol. Cancer Ther., 7, 1851-1863.
[Shen 2007] Shen, J.; Jiang, J.; Wei, Y.; Zhou, L.; Liu, D.; Zhou, J.; Gu, J. Two specific inhibitors of the phosphatidylinositol 3-kinase LY294002 and wortmannin up-regulate beta1,4-galactosyltransferase I and thus sensitize SMMC-7721 human hepatocarcinoma cells to cycloheximide-induced apoptosis (2007), Mol. Cell. Biochem., 304, 361-367.
[Xie 2008] Xie, P.; Williams, D.S.; Atilla-Gokcumen, G.E.; Milk, L.; Xiao, M.; Smalley, K.S.; Herlyn, M.; Meggers, E.; Marmorstein, R. Structure-based design of an Organoruthenium phosphatidyl-inositol-3-kinase inhibitor reveals a switch governing lipid kinase potency and selectivity (2008), ACS Chem. Biol., 3, 305-316.
[Mitchell 2007] Mitchell, C.; Kabolizadeh, P.; Ryan, J.; Roberts, J.D.; Yacoub, A.; Curiel, D.T.; Fisher, P.B.; Hagan, M.P.; Farrell, N.P.; Grant, S.; Dent, P. Low-dose BBR3610 toxicity in colon cancer cells is p53-independent and enhanced by inhibition of epidermal growth factor receptor (ERBB1)-phosphatidyl inositol 3 kinase signaling (2007), Mol. Pharmacol., 72, 704-714.
[Ding 2008] Ding, Y.; Choi, K.J.; Kim, J.H.; Han, X.; Piao, Y.; Jeong, J.H.; Choe, W.; Kang, I.; Ha, J.; Forman, H.J.; Lee, J.; Yoon, K.S.; Kim, S.S. Endogenous hydrogen peroxide regulates glutathione redox via nuclear factor erythroid 2-related factor 2 downstream of phosphatidylinositol 3-kinase during muscle differentiation (2008), Am. J. Pathol., 172, 1529-1541.
[Liu 2010] Liu, H.; Li, H.; Guo, L.; Li, M.; Li, C.; Wang, S.; Jiang, W.; Liu, X.; McNutt, M.A.; Li, G. Mechanisms involved in phosphatidylinositol 3-kinase pathway mediated up-regulation of the mu opioid receptor in lymphocytes (2010), Biochem. Pharmacol., 79, 516-523.
[Wu 2009] Wu, J.; Ding, W.G.; Matsuura, H.; Tsuji, K.; Zang, W.J.; Horie, M. Inhibitory actions of the phosphatidylinositol 3-kinase inhibitor LY294002 on the human Kv1.5 channel (2009), Br. J. Pharmacol., 156, 377-387.
[Sarveswaran 2009] Sarveswaran, S.; Myers, C.E.; Ghosh, J. MK591, a leukotriene biosynthesis inhibitor, induces apoptosis in prostate cancer cells: Synergistic action with LY294002, an inhibitor of phosphatidylinositol 3'-kinase (2009), Cancer Lett., 291, 167-176.
[Eichhorn 2008] Eichhorn, P.J.; Gili, M.; Scaltriti, M.; Serra, V.; Guzman, M.; Nijkamp, W.; Beijersbergen, R.L.; Valero, V.; Seoane, J.; Bernards, R.; Baselga, J. Phosphatidylinositol 3-kinase hyperactivation results in lapatinib resistance that is reversed by the mTOR/phosphatidylinositol 3-kinase inhibitor NVP-BEZ235 (2008), Cancer Res., 68, 9221-9230.
[Baryawno 2010] Baryawno, N.; Sveinbjoernsson, B.; Eksborg, S.; Chen, C.S.; Kogner, P.; Johnsen, J.I. Small-molecule inhibitors of phosphatidylinositol 3-kinase/Akt signaling inhibit Wnt/beta-catenin pathway cross-talk and suppress medulloblastoma growth (2010), Cancer Res., 70, 266-276.
[Zhao 2010] Zhao, L.; Vogt, P.K. Hot-spot mutations in p110alpha of phosphatidylinositol 3-kinase (PI3K): Differential interactions with the regulatory subunit p85 and with RAS (2010), Cell Cycle, 9, 596-600.
[Montenegro 2009] Montenegro, D.E.; Franklin, T.; Moscinski, L.C.; Zuckerman, K.S.; Hu, X.T. TGFbeta inhibits GM-CSF-induced phosphorylation of ERK and MEK in human myeloid leukaemia cell lines via inhibition of phosphatidylinositol 3-kinase (PI3-k) (2009), Cell Prolif., 42, 1-9.
[Kang 2010] Kang, M.H.; Kim, J.S.; Seo, J.E.; Oh, S.C.; Yoo, Y.A. BMP2 accelerates the motility and invasiveness of gastric cancer cells via activation of the phosphatidylinositol 3-kinase (PI3K)/Akt pathway (2010), Exp. Cell Res., 316, 24-37.
[Rivard 2009] Rivard, N. Phosphatidylinositol 3-kinase: a key regulator in adherens junction formation and function (2009), Front. Biosci., 14, 510-522.
[Kinoshita 2008] Kinoshita, H.; Matsuda, N.; Kaba, H.; Hatakeyama, N.; Azma, T.; Nakahata, K.; Kuroda, Y.; Tange, K.; Iranami, H.; Hatano, Y. Roles of phosphatidylinositol 3-kinase-Akt and NADPH oxidase in adenosine 5-triphosphate-sensitive K+ channel function impaired by high glucose in the human artery (2008), Hypertension, 52, 507-513.
[Scholl 2008] Scholl, S.; Bondeva, T.; Liu, Y.; Clement, J.H.; Hoeffken, K.; Wetzker, R. Additive effects of PI3-kinase and MAPK activities on NB4 cell granulocyte differentiation: potential role of phosphatidylinositol 3-kinase gamma (2008), J. Cancer Res. Clin. Oncol., 134, 861-872.
[McLaughlin 2008] McLaughlin, N.J.; Banerjee, A.; Khan, S.Y.; Lieber, J.L.; Kelher, M.R.; Gamboni-Robertson, F.; Sheppard, F.R.; Moore, E.E.; Mierau, G.W.; Elzi, D.J.; Silliman, C.C. Platelet-activating factor-mediated endosome formation causes membrane translocation of p67phox and p40phox that requires recruitment and activation of p38 MAPK, Rab5a, and phosphatidylinositol 3-kinase in human neutrophils (2008), J. Immunol., 180, 8192-8203.
[Lau 2008] Lau, C.; Wang, X.; Song, L.; North, M.; Wiehler, S.; Proud, D.; Chow, C.W. Syk associates with clathrin and mediates phosphatidylinositol 3-kinase activation during human rhinovirus internalization (2008), J. Immunol., 180, 870-880.
[Ayral-Kaloustian 2009] Ayral-Kaloustian, S.; Gu, J.; Lucas, J.; Cinque, M.; Gaydos, C.; Zask, A.; Chaudhary, I.; Wang, J.; Di, L.; Young, M.; Ruppen, M.; Mansour, T.S.; Gibbons, J.J.; Yu, K. Hybrid inhibitors of phosphatidylinositol 3-kinase (PI3K) and the mammalian target of rapamycin (mTOR): design, synthesis, and superior antitumor activity of novel wortmannin-rapamycin conjugates (2009), J. Med. Chem., 53, 452-459.
[Pereira 2008] Pereira, R.I.; Leitner, J.W.; Erickson, C.; Draznin, B. Pioglitazone acutely stimulates adiponectin secretion from mouse and human adipocytes via activation of the phosphatidylinositol 3-kinase (2008), Life Sci., 83, 638-643.
[Itakura 2008] Itakura, E.; Kishi, C.; Inoue, K.; Mizushima, N. Beclin 1 forms two distinct phosphatidylinositol 3-kinase complexes with mammalian Atg14 and UVRAG (2008), Mol. Biol. Cell, 19, 5360-5372.
[Fernandes 2009] Fernandes, A.F.; Bian, Q.; Jiang, J.K.; Thomas, C.J.; Taylor, A.; Pereira, P.; Shang, F. Proteasome inactivation promotes p38 mitogen-activated protein kinase-dependent phosphatidylinositol 3-kinase activation and increases interleukin-8 production in retinal pigment epithelial cells (2009), Mol. Biol. Cell, 20, 3690-3699.
[Hu 2008] Hu, J.; Xia, X.; Cheng, A.; Wang, G.; Luo, X.; Reed, M.F.; Fojo, T.; Oetting, A.; Gong, J.; Yen, P.M. A peptide inhibitor derived from p55PIK phosphatidylinositol 3-kinase regulatory subunit: a novel cancer therapy (2008), Mol. Cancer Ther., 7, 3719-3728.
[Akashi 2009] Akashi, T.; Yamori, T. Proteomic analysis of phosphoproteins sensitive to a phosphatidylinositol 3-kinase inhibitor, ZSTK474, by using SELDI-TOF MS (2009), Proteome Sci., 7, 14.
[Marwick 2010] Marwick, J.A.; Chung, K.F.; Adcock, I.M. Phosphatidylinositol 3-kinase isoforms as targets in respiratory disease (2010), Ther. Adv. Respir. Dis., 2009, 1-16.
[Chan 2009] Chan, G.; Bivins-Smith, E.R.; Smith, M.S.; Yurochko, A.D. NF-kappaB and phosphatidylinositol 3-kinase activity mediates the HCMV-induced atypical M1/M2 polarization of monocytes (2009), Virus Res., 144, 329-333.
[Karam 2012] Karam, M.; Lassarre, C.; Legay, C.; Ricort, J.M. Phosphatidylinositol 3-kinase and protein kinase D1 specifically cooperate to negatively regulate the insulin-like growth factor signaling pathway (2012), Biochim. Biophys. Acta, 1823, 558-569.
[Zheng 2010] Zheng, W.; Gorre, N.; Shen, Y.; Noda, T.; Ogawa, W.; Lundin, E.; Liu, K. Maternal phosphatidylinositol 3-kinase signalling is crucial for embryonic genome activation and preimplantation embryogenesis (2010), EMBO Rep., 11, 890-895.
[Wu 2010b] Wu, Y.; Tan, H.; Shui, G.; Bauvy, C.; Huang, Q.; Wenk, M.; Ong, C.; Codogno, P.; Shen, H. Dual role of 3-methyladenine in modulation of autophagy via different temporal patterns of inhibition on class I and III phosphoinositide 3-kinase (2010), J. Biol. Chem., 285, 10850-10861.
[Venkatareddy 2016] Venkatareddy, M.; Verma, R.; Kalinowski, A.; Patel, S.R.; Shisheva, A.; Garg, P. Distinct requirements for vacuolar protein sorting 34 downstream effector phosphatidylinositol 3-phosphate 5-kinase in podocytes versus proximal tubular cells (2016), J. Am. Soc. Nephrol., 27, 2702-2719.
[Mirzaa 2015] Mirzaa, G.M.; Conti, V.; Timms, A.E.; Smyser, C.D.; Ahmed, S.; Carter, M.; Barnett, S.; Hufnagel, R.B.; Goldstein, A.; Narumi-Kishimoto, Y.; Olds, C.; Collins, S.; Johnston, K.; Deleuze, J.F.; Nitschke, P.; Friend, K.; Harris, C.; Goetsch, A.; Martin, B.; Boyle, E.A.; Parrini, E.; Mei, D.; Tattini, L.; Slavotinek, A.; Blair, E.; Barnett, C.; Shendure, J.; Chelly, J.; Dobyns, W.B.; Guerrini, R. Characterisation of mutations of the phosphoinositide-3-kinase regulatory subunit, PIK3R2, in perisylvian polymicrogyria: a next-generation sequencing study (2015), Lancet Neurol., 14, 1182-1195.
[Burrows 2016] Burrows, N.; Williams, J.; Telfer, B.A.; Resch, J.; Valentine, H.R.; Fitzmaurice, R.J.; Eustace, A.; Irlam, J.; Rowling, E.J.; Hoang-Vu, C.; West, C.M.; Brabant, G.; Williams, K.J. Phosphatidylinositide 3-kinase (PI3K) and PI3K-related kinase (PIKK) activity contributes to radioresistance in thyroid carcinomas (2016), Oncotarget, 7, 63106-63123.
[Backer 2016] Backer, J.M. The intricate regulation and complex functions of the Class III phosphoinositide 3-kinase Vps34 (2016), Biochem. J., 473, 2251-2271 .